Reactions recorded in ECMDB (Escherichia coli K-12 MG1655)

Uridine + Inorganic phosphate => Uracil + Ribose-1-phosphate (PMID 22102590)
Adenosine triphosphate + Water + Glycerol 3-phosphate => ADP + Inorganic phosphate + Glycerol 3-phosphate (PMID 22102590)
Farnesyl pyrophosphate + 8 Isopentenyl pyrophosphate => 8 Pyrophosphate + di-trans,octa-cis-undecaprenyl diphosphate (PMID 22102590)
Uridine 5'-monophosphate + Pyrophosphate => Uracil + Phosphoribosyl pyrophosphate (PMID 22102590)
Adenosine triphosphate + Uridine => ADP + Uridine 5'-monophosphate (PMID 22102590)
Adenosine triphosphate + Cytidine => ADP + Cytidine monophosphate (PMID 22102590)
UDP-sugar + Water => Uridine 5'-monophosphate + alpha-D-aldose 1-phosphate (PMID 22102590)
Uridine diphosphate-N-acetylglucosamine + LPS (1-O-antigen) => Uridine 5'-diphosphate + N-acetyl-D-glucosaminyllipopolysaccharide (PMID 22102590)
Uridine diphosphate-N-acetylglucosamine + di-trans,octa-cis-undecaprenyl phosphate => Uridine 5'-monophosphate + N-Acetyl-D-glucosaminyldiphospho-di-trans,octa-cis-undecaprenol (PMID 22102590)
Uridine diphosphate-N-acetylglucosamine => UDP-N-Acetyl-D-mannosamine (PMID 22102590)
UDP-N-Acetyl-D-mannosamine + 2 NAD + Water => UDP-N-Acetyl-D-mannosaminouronate + 2 NADH (PMID 22102590)
TDP-Fuc4NAc + Und-PP-GlcNAc-ManNAcA => Thiamine pyrophosphate + Und-PP-GlcNAc-ManNAcA-Fuc4NAc (PMID 22102590)
UDP-ManNAcA + Und-PP-GlcNAc => Uridine 5'-diphosphate + Und-PP-GlcNAc-ManNAcA (PMID 22102590)
Xanthine + NAD + Water => Uric acid + NADH (PMID 22102590)
Hypoxanthine + NAD + Water => Xanthine + NADH (PMID 22102590)
Xanthylic acid + Pyrophosphate => Phosphoribosyl pyrophosphate + Xanthine (PMID 22102590)
Adenosine triphosphate + D-Xylulose => ADP + Xylulose 5-phosphate (PMID 22102590)
L-Methionine + a 2-oxo acid => 2-Oxo-4-methylthiobutanoic acid + an L-amino acid (PMID 22102590)
Pyridoxal 5'-phosphate + Water => Pyridoxal + Inorganic phosphate (PMID 22102590)
Quinate + NAD(P)(+) => 3-Dehydroquinate + NAD(P)H (PMID 22102590)
Shikimic acid + NAD(P)(+) => 3-dehydroshikimate + NAD(P)H (PMID 22102590)
Adenosine triphosphate + L-Lysine + tRNA(Lys) => Adenosine monophosphate + L-Lysine-tRNA (Lys) + Pyrophosphate (PMID 21988831)
Alpha-D-glucose 6-phosphate => beta-D-Glucose 6-phosphate (PMID 22102590)
Quercetin + Oxygen => 2-(3,4-dihydroxybenzoyloxy)-4,6-dihydroxybenzoate + CO + Hydrogen ion (PMID 22102590)
2 Ferrocytochrome c + Hydrogen peroxide => 2 Ferricytochrome c + 2 Water (PMID 22102590)
Acetyl-CoA + L-Methionine => CoA + N-Acetyl-L-methionine (PMID 22102590)
2-Deoxy-D-glucose 6-phosphate + Water => 2-Deoxyglucose + Inorganic phosphate (PMID 22102590)
2 Iron + 2 an apo-siderophore + NADP + Hydrogen ion => 2 an Fe(III)-siderophore + NADPH (PMID 22102590)
Tetrahydropteridine + NADP => 6,7-Dihydropteridine + NADPH
2 Hydrogen ion + 2 superoxide <=> Oxygen + Hydrogen peroxide (R00275)
Nucleoside triphosphate + RNA <=> Pyrophosphate (R00444)
S-Adenosylmethionine <=> S-Adenosylhomocysteine (R02917)
Adenosine triphosphate + D-Allose <=> ADP + D-Allose 6-phosphate (R03576)
Succinic acid semialdehyde + NAD + NADP + Water <=> Succinic acid + NADH + NADPH + 2 Hydrogen ion (R00713, R00714)
L-Threonine + 2-Aminobut-2-enoate + 2-Iminobutanoate + Water <=> 2-Ketobutyric acid + Ammonia (R00996)
Succinic acid + Quinone <=> Fumaric acid + Hydroquinone (R02164)
alpha-Ketoglutarate <=> [Dihydrolipoyllysine-residue succinyltransferase] S-succinyldihydrolipoyllysine + Carbon dioxide (R01700)
three linked disacharide pentapeptide murein units (uncrosslinked, middle of chain) => 2 D-Alanine + three disacharide linked murein units (pentapeptide crosslinked tetrapeptide (A2pm->D-ala) tetrapeptide corsslinked tetrapeptide (A2pm->D-ala)) (middle of chain) (PMID 21988831)
Adenosine triphosphate + Uridine triphosphate + L-Glutamine + Water + Ammonia <=> ADP + Phosphate + Cytidine triphosphate + L-Glutamate (R00573)
2'-Deoxyribonucleoside diphosphate + Thioredoxin disulfide + Water <=> Ribonucleoside diphosphate + Thioredoxin (R04294)
Deoxynucleoside triphosphate + DNA <=> Pyrophosphate (R00379)
Protein tyrosine phosphate + Water <=> Protein tyrosine + Phosphate (R02585)
Cellobiose-6-phosphate + Water <=> D-Glucose + Glucose 6-phosphate (R00839, R06112)
Glyceric acid + NAD + NADP <=> Tartronate semialdehyde + NADH + NADPH + Hydrogen ion (R01745, R01747)
Queuine + 7-Aminomethyl-7-carbaguanine <=> Guanine (R03789)
N-Substituted aminoacyl-tRNA + Water <=> N-Substituted amino acid + tRNA (R04238)
Protein dithiol + NAD + NADP <=> Protein disulfide + NADH + NADPH + Hydrogen ion (R03913, R03914)
Isopentenyl pyrophosphate + NAD + NADP + Water + Dimethylallylpyrophosphate <=> 1-Hydroxy-2-methyl-2-butenyl 4-diphosphate + NADH + NADPH + Hydrogen ion (R05884, R08209)
Tetrahydrodipicolinate + NAD + NADP + Water <=> (2S,4S)-4-Hydroxy-2,3,4,5-tetrahydrodipicolinate + NADH + NADPH + Hydrogen ion (R04198, R04199)
2 Adenosine triphosphate + L-Glutamine + Hydrogen carbonate + Water + Ammonia + Carbamic acid + Carboxyphosphate <=> 2 ADP + Phosphate + L-Glutamate + Carbamoylphosphate (R00575)
Uridine diphosphate-N-acetylglucosamine + Mur2Ac(oyl-L-Ala-gamma-D-Glu-L-Lys-D-Ala-D-Ala)-diphosphoundecaprenol <=> Uridine 5'-diphosphate + Undecaprenyl-diphospho-N-acetylmuramoyl-(N-acetylglucosamine)-L-alanyl-gamma-D-glutamyl-L-lysyl-D-alanyl-D-alanine (R05662, R06173)
8-oxo-dGTP + Water <=> 8-oxo-dGMP + Pyrophosphate (R09832)
Protein N6-(dihydrolipoyl)lysine + NAD <=> Protein N6-(lipoyl)lysine + NADH + Hydrogen ion (R08550)
Citric acid + cis-Aconitic acid + Water <=> Isocitric acid (R01324)
[GlcNAc-(1->4)-Mur2Ac(oyl-L-Ala-g-D-Glu-L-Lys-D-Ala-D-Ala)]n-diphosphoundecaprenol + Undecaprenyl-diphospho-N-acetylmuramoyl-(N-acetylglucosamine)-L-alanyl-gamma-D-glutamyl-L-lysyl-D-alanyl-D-alanine <=> Undecaprenyl diphosphate (R06178, R06179)
(3R)-3-Hydroxyacyl-[acyl-carrier protein] <=> trans-2,3-Dehydroacyl-[acyl-carrier protein] + Water (R10208)
NADP <=> 2,5-Diketo-D-gluconate + NADPH + Hydrogen ion (R08878)
Pyruvic acid + L-Aspartate-semialdehyde <=> (2S,4S)-4-Hydroxy-2,3,4,5-tetrahydrodipicolinate + Water (R10147)
Cyanate + Hydrogen carbonate + 2 Hydrogen ion + Carbamic acid <=> Ammonia + 2 Carbon dioxide (R10079)
3-(3-Hydroxyphenyl)propanoic acid + NADH + Hydrogen ion + Oxygen + 3-Hydroxycinnamic acid <=> 3-(2,3-Dihydroxyphenyl)propionic acid + Water + NAD + Trans-2,3-Dihydroxycinnamate (R06786)